Pathway figure: Schematic model of the folate-mediated one-carbon metabolism pathway and its relationship with methylation reactions
Paper: Intake of Dietary One-Carbon Metabolism-Related B Vitamins and the Risk of Esophageal Cancer: A Dose-Response Meta-Analysis. Yuzhen Qiang, et al. Nutrients. 2018 Jul;10(7):835. PMC6073467, F4

Caption: Schematic model of the folate-mediated one-carbon metabolism pathway and its relationship with methylation reactions. Folate undergoes two reduction steps to produce THF. Vitamin B6 serves as a co-factor of SHMT to catalyze the synthesis of 5,10-CH2 THF. Vitamin B2 serves as a precursor of the co-factor for MTHFR to produce 5-CH3 THF. The vitamin B12-dependant enzyme MS uses 5-CH3 THF to convert homocysteine to methionine, the precursor of SAM. Finally, SAM mediates various methylation reactions. The blue arrows indicate that high intake of vitamin B6 and folate leads to increased DNA synthesis, stability, and repair. The red arrows indicate that high intake of B12 is associated with abnormal DNA methylation. Abbreviations: DHF, dihydrofolate; THF, tetrahydrofolate; 5-CH3 THF, 5-methytetrahydrofolate; 5,10-CH2 THF, 5,10-methylene tetrahydrofolate; MTHFR, methylene tetrahydrofolate reductase; SHMT, serine hydroxymethyltransferase; MS, methionine synthase; SAM, S-adenosylmethionine; DNMT, DNA methyltransferase.
